A KEGG ortholog group

Pathways
* Protein processing in endoplasmic reticulum (map04141)

Functional classification
* KEGG Orthology (KO) > Brite Hierarchies > Protein families: signaling and cellular processes > Lectins
* Lectins > P-type lectins

The ortholog described above: protein OS-9
KEGG ortholog K10088
Symbol: OS9

Genes in model organisms
* Homo sapiens (human): OS9
* Mus musculus (house mouse): Os9
* Saccharomyces cerevisiae (budding yeast): YOS9
* Arabidopsis thaliana (thale cress): OS9
* Rattus norvegicus (rat): Os9
* Danio rerio (zebrafish): os9
* Schizosaccharomyces pombe (fission yeast): yos9
* Oryza sativa japonica (Japanese rice): OS9

References
* Christianson JC et al. OS-9 and GRP94 deliver mutant alpha1-antitrypsin to the Hrd1-SEL1L ubiquitin ligase complex for ERAD. Nat Cell Biol 10:272-82 (2008) doi:10.1038/ncb1689
